Organism: Craterostigma plantagineum (Blue gem) (Torenia plantagineum)

Member: Transketolase 10, gene TKT10, UniProt Q42675, EC 2.2.1.1
  D-sedoheptulose 7-phosphate + D-glyceraldehyde 3-phosphate = aldehydo-D-ribose 5-phosphate + D-xylulose 5-phosphate [RHEA:10508]
  Cofactors: Mg(2+), Ca(2+), Mn(2+), Co(2+), thiamine diphosphate
Member: Transketolase, chloroplastic, gene TKT3, UniProt Q42676, EC 2.2.1.1
  D-sedoheptulose 7-phosphate + D-glyceraldehyde 3-phosphate = aldehydo-D-ribose 5-phosphate + D-xylulose 5-phosphate [RHEA:10508]
  Cofactors: Mg(2+), Ca(2+), Mn(2+), Co(2+), thiamine diphosphate
  Location: Plastid, chloroplast
  Function: Catalyzes the transfer of a two-carbon ketol group from a ketose donor to an aldose acceptor, via a covalent intermediate with the cofactor thiamine pyrophosphate (By similarity). Catalyzes the reversible transfer of a two-carbon ketol group from fructose-6-phosphate or sedoheptulose-7-phosphate to glyceraldehyde-3-phosphate to yield xylulose-5-phosphate and erythrose-4-phosphate or ribose-5-phosphate, respectively (By similarity).
Member: Transketolase 7, gene TKT7, UniProt Q42677, EC 2.2.1.1
  D-sedoheptulose 7-phosphate + D-glyceraldehyde 3-phosphate = aldehydo-D-ribose 5-phosphate + D-xylulose 5-phosphate [RHEA:10508]
  Cofactors: Mg(2+), Ca(2+), Mn(2+), Co(2+), thiamine diphosphate
  Function: Could be involved in the conversion of sugars, which are a major phenomenon in the rehydration process.
  Function: Catalyzes the transfer of a two-carbon ketol group from a ketose donor to an aldose acceptor, via a covalent intermediate with the cofactor thiamine pyrophosphate (By similarity). Catalyzes the reversible transfer of a two-carbon ketol group from fructose-6-phosphate or sedoheptulose-7-phosphate to glyceraldehyde-3-phosphate to yield xylulose-5-phosphate and erythrose-4-phosphate or ribose-5-phosphate, respectively (By similarity).

Pathway: Calvin cycle (carbohydrate biosynthesis) in Craterostigma plantagineum (Blue gem) (Torenia plantagineum).
